Programmed Cell Death in Diabetic Nephropathy: A Review of Apoptosis, Autophagy, and Necroptosis
Programmed Cell Death in Diabetic Nephropathy: A Review of Apoptosis, Autophagy, and Necroptosis. Nour S. Erekat. Med Sci Monit. 2022;28:e937766-1-e937766-12. PMC9462523, F1

Extrinsic and intrinsic pathways of apoptosis. The extrinsic apoptotic pathway is triggered by the binding of a particular death ligand to death receptor, leading to its trimerization and the consequent recruitment of procaspase-8, which is subsequently activated. In contrast, the intrinsic apoptotic pathway starts in response to apoptotic stimuli that induce pro-apoptotic proteins, such as B-cell lymphoma 2-associated X protein (Bax), triggering the permeabilization of the outer mitochondrial membrane, and the consequent release of cytochrome c into the cytosol, where it contributes to the formation of a multimeric apoptotic peptidase activating factor 1 (Apaf-1)/cytochrome c complex that recruits procaspase-9, forming the apoptosome. Hence, procaspase-9 is activated and consequently detached from the complex. Ultimately, active caspase-8 and active caspase-9 activate executioner caspases-3, -6, and/or -7, which mediate apoptosis. This figure was adapted with permission from John Wiley and Sons, from “Apoptosis and its therapeutic implications in neurodegenerative diseases” by Nour S. Erekat, 2022, Clinical Anatomy [].
